casein kinase 1, gamma
KEGG ortholog K08958
Symbol: CSNK1G
EC: 2.7.11.1

Pathways:
  Hedgehog signaling pathway (map04340)
  Hedgehog signaling pathway - fly (map04341)

Functional classification:
  KEGG Orthology (KO) > Brite Hierarchies > Protein families: metabolism > Protein kinases
  Enzymes > 2. Transferases > 2.7  Transferring phosphorus-containing groups > 2.7.11  Protein-serine/threonine kinases > 2.7.11.1  non-specific serine/threonine protein kinase
  Protein kinases > Serine/threonine kinases: CK1 group > CK1 family [OT]

Genes in model organisms:
  Homo sapiens (human): CSNK1G2, CSNK1G3, CSNK1G1
  Mus musculus (house mouse): Csnk1g2, Csnk1g1, Csnk1g3
  Drosophila melanogaster (fruit fly): gish
  Caenorhabditis elegans (nematode): csnk-1
  Rattus norvegicus (rat): Csnk1g1, Csnk1g3, Csnk1g2
  Danio rerio (zebrafish): csnk1g1, csnk1g2a, csnk1g2b

References:
  Knippschild U et al. The casein kinase 1 family: participation in multiple cellular processes in eukaryotes. Cell Signal 17:675-89 (2005) doi:10.1016/j.cellsig.2004.12.011
  Price MA. CKI, there's more than one: casein kinase I family members in Wnt and Hedgehog signaling. Genes Dev 20:399-410 (2006) doi:10.1101/gad.1394306
